Col5a1 (MGI:MGI:88457)
GO-CAM causal activity model. Organism: Mus musculus.

Annotated activities:
- Col5a1 has extracellular matrix structural constituent [direct assay: PMID 15383546]
- Col5a1 acts causally upstream of or within collagen fibril organization (occurs in tendon) [genetic interaction: PMID 21467034]
- Col5a1 acts causally upstream of or within tendon development (results in development of tendon) [mutant phenotype: PMID 21467034]
- Col5a1 acts causally upstream of or within collagen fibril organization (occurs in dermis connective tissue) [mutant phenotype: PMID 15383546, PMID 16492673]
- Col5a1 acts causally upstream of or within collagen fibril organization (occurs in embryo) [mutant phenotype: PMID 15383546]
- Col5a1 acts causally upstream of or within heart morphogenesis [genetic interaction: PMID 17029294]
- Col5a1 acts causally upstream of or within collagen fibril organization (occurs in left ventricle cardiac muscle) [genetic interaction: PMID 17029294]
- Col5a1 acts causally upstream of or within collagen fibril organization (occurs in heart valve) [mutant phenotype: PMID 17029294]
- Col5a1 acts causally upstream of or within skin development (results in development of dermis connective tissue) [mutant phenotype: PMID 16492673]
- Col5a1 acts causally upstream of or within blood vessel development (occurs in aorta) [mutant phenotype: PMID 16492673]
- Col5a1 acts causally upstream of or within regulation of cellular component organization [mutant phenotype: PMID 15383546]
- Col5a1 acts causally upstream of or within collagen fibril organization (occurs in right ventricle cardiac muscle) [mutant phenotype: PMID 17029294]
- Col5a1 has platelet-derived growth factor binding [sequence orthology: GO_REF:0000008]
- Col5a1 has protein binding; input Ush2a [physical interaction: PMID 14676276]
Other statements:
- Col5a1 (located in basement membrane) [direct assay: PMID 14676276]
- Col5a1 (located in extracellular matrix (part of heart valve)) [direct assay: PMID 17029294]
- Col5a1 (located in extracellular matrix (part of left ventricle cardiac muscle)) [direct assay: PMID 17029294]
- Col5a1 (located in extracellular matrix (part of right ventricle cardiac muscle)) [direct assay: PMID 17029294]
- Col5a1 (part of collagen trimer) [direct assay: PMID 15383546]